Candidate Homo sapiens genes, from OCR of the figure and alias matching: DAP, TAB2, FADD

Caption: Model of ubiquitin editing in the Imd-signaling pathway. Upon immune stimulation, Imd undergoes rapid proteolytic cleavage and Lys-63-polyubiquitination in a two-step manner. Although ubiquitin-activated Tak1 signals to downstream kinases and NF-κB protein Relish, it also phosphorylates Imd and triggers a feedback loop to promote ubiquitin editing, leading to proteasome-mediated degradation of Imd.
Paper: Innate immune signaling in Drosophila is regulated by transforming growth factor β (TGFβ)-activated kinase (Tak1)-triggered ubiquitin editing. Li Chen, et al. J Biol Chem. 2017 May 26;292(21):8738-8749. PMC5448101, F8
Pathway figure: Ubiquitin editing in the Imd-signaling pathway
